repaglinide
Rattus norvegicus, Comparative Toxicogenomics Database, MeSH C072379

Repaglinide analog results in increased expression of mRNA:
- Gck (PMID 35702883)

Interactions in context:
- repaglinide inhibits the reaction [Rotenone results in increased expression of ATF6 protein] (PMID 36538285)
- repaglinide inhibits the reaction [Rotenone results in decreased expression of BECN1 protein] (PMID 36538285)
- repaglinide inhibits the reaction [Rotenone results in increased activity of CASP3 protein] (PMID 36538285)
- repaglinide inhibits the reaction [Rotenone results in decreased activity of CAT protein] (PMID 36538285)
- repaglinide inhibits the reaction [Rotenone results in increased expression of DDIT3 mRNA] (PMID 36538285)
- repaglinide analog inhibits the reaction [[Dietary Fats co-treated with Streptozocin] results in decreased expression of GCK mRNA] (PMID 35702883)
- repaglinide inhibits the reaction [[Dietary Fats co-treated with Streptozocin] results in decreased expression of GCK mRNA] (PMID 35702883)
- repaglinide inhibits the reaction [Rotenone results in increased expression of GFAP protein] (PMID 36538285)
- repaglinide analog affects the reaction [[Dietary Fats co-treated with Streptozocin] results in decreased expression of GLUD1 mRNA] (PMID 35702883)
- repaglinide inhibits the reaction [[Dietary Fats co-treated with Streptozocin] results in decreased expression of GLUD1 mRNA] (PMID 35702883)
- repaglinide inhibits the reaction [Rotenone results in increased expression of HSPA5 protein] (PMID 36538285)
- repaglinide inhibits the reaction [Rotenone results in increased expression of IL1B protein] (PMID 36538285)
- repaglinide inhibits the reaction [Rotenone results in increased expression of IL6 protein] (PMID 36538285)
- repaglinide analog affects the reaction [[Dietary Fats co-treated with Streptozocin] results in decreased expression of INS1 protein] (PMID 35702883)
- repaglinide inhibits the reaction [[Dietary Fats co-treated with Streptozocin] results in decreased expression of INS1 protein] (PMID 35702883)
- repaglinide inhibits the reaction [Rotenone results in decreased expression of KCNIP3 mRNA] (PMID 36538285)
- repaglinide inhibits the reaction [Rotenone results in decreased expression of PINK1 mRNA] (PMID 36538285)
- repaglinide analog affects the reaction [[Dietary Fats co-treated with Streptozocin] results in decreased expression of SLC2A2 mRNA] (PMID 35702883)
- repaglinide inhibits the reaction [[Dietary Fats co-treated with Streptozocin] results in decreased expression of SLC2A2 mRNA] (PMID 35702883)

Effects on cell and tissue processes:
- repaglinide inhibits the reaction [Rotenone results in increased apoptotic process], in Corpus Striatum (PMID 36538285)
- repaglinide inhibits the reaction [[Rotenone results in increased astrocyte activation] which results in increased expression of GFAP protein], in Pars Compacta (PMID 36538285)
- repaglinide inhibits the reaction [Rotenone results in increased detection of oxidative stress], in Corpus Striatum (PMID 36538285)
- repaglinide inhibits the reaction [Rotenone affects eating behavior] (PMID 36538285)
- repaglinide inhibits the reaction [Rotenone affects exploration behavior] (PMID 36538285)
- repaglinide inhibits the reaction [Rotenone affects grooming behavior] (PMID 36538285)
- repaglinide inhibits the reaction [Rotenone results in increased inflammatory response], in Corpus Striatum (PMID 36538285)
- repaglinide analog inhibits the reaction [[[Dietary Fats co-treated with Streptozocin] affects lipid catabolic process] which results in increased abundance of Malondialdehyde], in Ganglia, Spinal (PMID 35702883)
- repaglinide inhibits the reaction [[[Dietary Fats co-treated with Streptozocin] affects lipid catabolic process] which results in increased abundance of Malondialdehyde], in Ganglia, Spinal (PMID 35702883)
- repaglinide inhibits the reaction [[Dietary Fats co-treated with Streptozocin] results in decreased locomotion involved in locomotory behavior] (PMID 35702883)
- repaglinide inhibits the reaction [Rotenone affects locomotion involved in locomotory behavior] (PMID 36538285)
- repaglinide inhibits the reaction [[Rotenone results in increased mitophagy] which results in increased expression of PINK1 mRNA], in Corpus Striatum, Mitochondria (PMID 36538285)
- repaglinide affects the reaction [[Dietary Fats co-treated with Streptozocin] results in increased necrotic cell death], in Ganglia, Spinal (PMID 35702883)
- repaglinide analog affects the reaction [[Dietary Fats co-treated with Streptozocin] results in increased necrotic cell death], in Ganglia, Spinal (PMID 35702883)
- repaglinide affects the reaction [[Dietary Fats co-treated with Streptozocin] results in increased neuron death], in Ganglia, Spinal (PMID 35702883)
- repaglinide analog affects the reaction [[Dietary Fats co-treated with Streptozocin] results in increased neuron death], in Ganglia, Spinal (PMID 35702883)
- repaglinide inhibits the reaction [Rotenone results in increased neuron death], in Pars Compacta, Dopaminergic Neurons (PMID 36538285)
- repaglinide analog affects the reaction [[[Dietary Fats co-treated with Streptozocin] affects reactive oxygen species metabolic process] which results in increased abundance of Reactive Oxygen Species], in Ganglia, Spinal (PMID 35702883)
- repaglinide inhibits the reaction [[[Dietary Fats co-treated with Streptozocin] affects reactive oxygen species metabolic process] which results in increased abundance of Reactive Oxygen Species], in Ganglia, Spinal (PMID 35702883)
